ocdca (cpd01080) in ModelSEED biochemistry

formula C18H35O2, charge -1, mass 283.0; SMILES CCCCCCCCCCCCCCCCCC(=O)[O-]; InChIKey QIQXTHQIDYTFRH-UHFFFAOYSA-M

Synonyms: CH3-[CH2]16-COO(-); Octadecanoic acid; Stearate; Stearic acid; n-C18:0; octadecanoate; octadecanoate (n-C18:0); octadecanoic acid

KEGG C01530; MetaCyc STEARIC_ACID; ChEBI 25629; BiGG ocdca

Formed in:
- H2O + strcoa => CoA + H+ + ocdca (rxn08444, EC 3.1.2.2)
- H2O + 1-octadecanoyl-sn-glycerol 3-phosphate => H+ + Glycerol-3-phosphate + ocdca (rxn08801, EC 3.1.1.5)
- H2O + H+ + L-2-Lysophosphatidylethanolamine <=> Glycerophosphoethanolamine + ocdca (rxn08808, EC 3.1.1.5)
- H2O + 1-Acyl-sn-glycero-3-phosphoglycerol octadecanoyl <=> H+ + ocdca + Glycerophosphoglycerol (rxn08815, EC 3.1.1.5)
- H2O + 2-octadecanoyl-sn-glycerol 3-phosphate <=> 2 H+ + Glycerol-3-phosphate + ocdca (rxn08822, EC 3.1.1.5)
- H2O + 2-Acyl-sn-glycero-3-phosphoethanolamine (n-C18:0) <=> H+ + Glycerophosphoethanolamine + ocdca (rxn08843, EC 3.1.1.5)
- H2O + 2-Acyl-sn-glycero-3-phosphoglycerol octadecanoyl <=> H+ + ocdca + Glycerophosphoglycerol (rxn08850, EC 3.1.1.5)
- ocdca [inside] <=> ocdca [outside] (rxn09034)
- H2O + 1,2-dioctadecanoyl-sn-glycerol 3-phosphate <=> H+ + ocdca + 2-octadecanoyl-sn-glycerol 3-phosphate (rxn09128, EC 3.1.1.32)
- H2O + phosphatidylethanolamine dioctadecanoyl <=> H+ + ocdca + 2-Acyl-sn-glycero-3-phosphoethanolamine (n-C18:0) (rxn09135, EC 3.1.1.32)
- H2O + Phosphatidylglycerol dioctadecanoyl <=> H+ + ocdca + 2-Acyl-sn-glycero-3-phosphoglycerol octadecanoyl (rxn09142, EC 3.1.1.32)
- H2O + 1,2-dioctadecanoyl-sn-glycerol 3-phosphate <=> 2 H+ + ocdca + 1-octadecanoyl-sn-glycerol 3-phosphate (rxn09149, EC 3.1.1.4)
- H2O + phosphatidylethanolamine dioctadecanoyl <=> 3 H+ + ocdca + L-2-Lysophosphatidylethanolamine (rxn09156, EC 3.1.1.4)
- H2O + Phosphatidylglycerol dioctadecanoyl <=> H+ + ocdca + 1-Acyl-sn-glycero-3-phosphoglycerol octadecanoyl (rxn09163, EC 3.1.1.4)
- 2 NADPH + 3 H+ + Malonyl-CoA + Palmitate => H2O + 2 NADP + CoA + CO2 + ocdca (rxn09429)
- H2O + Octadecanoyl-ACP <=> ocdca + ACP (rxn09456, EC 3.1.2.14)
- H2O + NAD + Octadecanal => NADH + 2 H+ + ocdca (rxn09964)
- 16 NADPH + Acetyl-CoA + 23 H+ + 8 Malonyl-CoA => 7 H2O + 16 NADP + 9 CoA + 8 CO2 + ocdca (rxn10029)
- 8 NADH + PPi + AMP + 9 Acetyl-CoA + 8 H+ + 8 FADH2 => 8 H2O + ATP + 8 NAD + 9 CoA + 8 FAD + ocdca (rxn10106)
- H+ [outside] + ocdca [outside] <=> H+ [inside] + ocdca [inside] (rxn10161)
- H2O + Stearoyl-[acyl-carrier protein] <=> ocdca + ACP (rxn11700, EC 3.1.2.14)
- H2O + octadenoyl-acp <=> ocdca + ACP (rxn12323)
- H+ [outside] + ocdca [third compartment] <=> H+ [inside] + ocdca [inside] (rxn12390)
- H2O + stearoyl-ACP <=> H+ + ocdca + ACP (rxn12937)
- H2O + 0.01 episterol ester, yeast-specific <=> H+ + 0.02 Palmitate + 0.03 ocdca + 0.015 Myristic acid + 0.01 Episterol + 0.655 hexadecenoate + 0.01 hexacosanoate + 0.27 octadecenoate (rxn13255)
- H2O + 0.01 ergosterol-ester <=> 0.02 Palmitate + 0.03 ocdca + 0.01 Ergosterol + 0.015 Myristic acid + 0.655 hexadecenoate + 0.01 hexacosanoate + 0.27 octadecenoate (rxn13258)
- H2O + 0.01 fecosterol ester, yeast-specific <=> H+ + 0.02 Palmitate + 0.03 ocdca + 0.01 Fecosterol + 0.015 Myristic acid + 0.655 hexadecenoate + 0.01 hexacosanoate + 0.27 octadecenoate (rxn13288)
- H2O + 0.01 lanosterol ester, yeast-specific <=> H+ + 0.02 Palmitate + 0.03 ocdca + 0.01 Lanosterol + 0.015 Myristic acid + 0.655 hexadecenoate + 0.01 hexacosanoate + 0.27 octadecenoate (rxn13336)
- H2O + 0.005 1-Phosphatidyl-myo-inositol <=> 0.27 Palmitate + 0.5 sn-glycero-3-Phospho-1-inositol + 0.05 ocdca + 0.02 Decanoate + 0.06 ddca + 0.1 Myristic acid + 0.17 hexadecenoate + 0.24 octadecenoate + 0.09 octadecadienoate (n-C18:2) (rxn13381)
- H2O + 0.005 Lecithin <=> 0.27 Palmitate + 0.5 Glycerophosphocholine + 0.05 ocdca + 0.02 Decanoate + 0.06 ddca + 0.1 Myristic acid + 0.17 hexadecenoate + 0.24 octadecenoate + 0.09 octadecadienoate (n-C18:2) (rxn13382)
- H2O + 0.01 Triglyceride <=> 0.27 Palmitate + 0.05 ocdca + 0.02 Decanoate + 0.06 ddca + 0.1 Myristic acid + 0.01 1,2-Diacylglycerol, yeast-specific + 0.17 hexadecenoate + 0.24 octadecenoate + 0.09 octadecadienoate (n-C18:2) (rxn13401)
- H2O + 0.01 zymosterol ester, yeast-specific <=> H+ + 0.02 Palmitate + 0.03 ocdca + 0.01 Zymosterol + 0.015 Myristic acid + 0.655 hexadecenoate + 0.01 hexacosanoate + 0.27 octadecenoate (rxn13417)
- H2O + Phosphatidylethanolamine <=> 0.065 Palmitate + 0.01 ocdca + 0.06 fa1 + 0.065 fa11 + 0.165 fa3 + 0.075 fa6 + 0.19 hexadecenoate + 0.125 octadecenoate + acyl-glycerophosphoethanolamine + 0.035 Iso-C13:0 + 0.015 heptadecanoate (n-C17:0) + 0.125 heptadecenoate (n-C17:1) + 0.06 pentadecenoate (n-C15:1) + 0.01 pentadecanoate (n-C15:0) (rxn13738)
- H2O + Phosphatidylglycerol <=> 0.065 Palmitate + 0.01 ocdca + 0.06 fa1 + 0.065 fa11 + 0.165 fa3 + 0.075 fa6 + 0.19 hexadecenoate + 0.125 octadecenoate + acyl-glycerophosphoglycerol + 0.035 Iso-C13:0 + 0.015 heptadecanoate (n-C17:0) + 0.125 heptadecenoate (n-C17:1) + 0.06 pentadecenoate (n-C15:1) + 0.01 pentadecanoate (n-C15:0) (rxn13739)
- H2O + 0.005 Lecithin <=> H+ + 0.27 Palmitate + 0.5 Glycerophosphocholine + 0.05 ocdca + 0.02 Decanoate + 0.06 ddca + 0.1 Myristic acid + 0.17 hexadecenoate + 0.24 octadecenoate + 0.09 octadecynoate (rxn30421)
- H2O + 0.02 acyl-glycerolphosphoglycerol (S. typhimurium) <=> H+ + 0.69 Palmitate + 0.02 ocdca + Glycerophosphoglycerol + 0.13 Myristic acid + 0.04 hexadecenoate + 0.03 octadecenoate + 0.03 octadecynoate + 0.06 Octadecatetraenoic acid (n-C18:4) (rxn30489)
- H2O + 0.02 acyl-glycerophosphoethanolamine (S. typhimurium) <=> H+ + 0.69 Palmitate + Glycerophosphoethanolamine + 0.02 ocdca + 0.13 Myristic acid + 0.04 hexadecenoate + 0.03 octadecenoate + 0.03 octadecynoate + 0.06 Octadecatetraenoic acid (n-C18:4) (rxn30490)
- H2O + 0.02 Phosphatidylglycerol (S. typhimurium) <=> H+ + 0.69 Palmitate + 0.02 ocdca + 0.13 Myristic acid + 0.04 hexadecenoate + 0.03 octadecenoate + 0.03 octadecynoate + 0.02 acyl-glycerolphosphoglycerol (S. typhimurium) + 0.06 Octadecatetraenoic acid (n-C18:4) (rxn30517)
- H2O + 0.02 Phosphatidylethanolamine (S. typhimurium) <=> H+ + 0.69 Palmitate + 0.02 ocdca + 0.13 Myristic acid + 0.04 hexadecenoate + 0.03 octadecenoate + 0.03 octadecynoate + 0.02 acyl-glycerophosphoethanolamine (S. typhimurium) + 0.06 Octadecatetraenoic acid (n-C18:4) (rxn30518)
- H2O + 1-monoacylglycerol (18:0) <=> H+ + Glycerol + ocdca (rxn34965)
- H2O + Triacylglycerol (16:0/18:1(11Z)/18:0) <=> H+ + ocdca + 1,2-Diacyl-sn-glycerol (1-hexadecanoyl,2-(11Z)-octadecenoyl, 16:0/18:1(11Z)) (rxn35094)
- H2O + Triacylglycerol (16:0/18:1(9Z)/18:0) <=> H+ + ocdca + 1,2-Diacyl-sn-glycerol (1-hexadecanoyl,2-(9Z)-octadecenoyl, 16:0/18:1(9Z)) (rxn35100)
- H2O + Triacylglycerol (18:0/18:1(9Z)/18:0) <=> H+ + ocdca + 1,2-Diacyl-sn-glycerol (1-octadecanoyl,2-(9Z)-octadecenoyl, 18:0/18:1(9Z)) (rxn35106)
- H2O + Triacylglycerol (18:1(11Z)/18:1(11Z)/18:0) <=> H+ + ocdca + 1,2-Diacyl-sn-glycerol (1,2-di-(11Z)-octadecenoyl, 18:1(11Z)/18:1(11Z)) (rxn35112)
- H2O + Triacylglycerol (18:1(11Z)/18:1(9Z)/18:0) <=> H+ + ocdca + 1,2-Diacyl-sn-glycerol (1-(11Z)-octadecenoyl,2-(9Z)-octadecenoyl, 18:1(11Z)/18:1(9Z)) (rxn35118)
- H2O + Triacylglycerol (18:1(9Z)/18:1(11Z)/18:0) <=> H+ + ocdca + 1,2-Diacyl-sn-glycerol (1-(9Z)-octadecenoyl,2-(11Z)-octadecenoyl, 18:1(9Z)/18:1(11Z)) (rxn35124)
- H2O + Triacylglycerol (18:1(9Z)/18:1(9Z)/18:0) <=> H+ + ocdca + 1,2-Diacyl-sn-glycerol (1,2-di-(9Z)-octadecenoyl, 18:1(9Z)/18:1(9Z)) (rxn35130)
- H2O + NADP + 9-octadecenal => NADPH + ocdca (rxn36473, EC 1.2.1.5)
- H2O + NAD + 9-octadecenal => NADH + ocdca (rxn36475, EC 1.2.1.5)
- H2O + 1-glyceryl stearate => H+ + Glycerol + ocdca (rxn50796)
- H2O + 1-octadecanoyl-2-(5Z,8Z,11Z,14Z-eicosatetraenoyl)-sn-glycerol => H+ + ocdca + 2-Arachidonoylglycerol (rxn50823)
- H2O + trioctadecanoylglycerol => H+ + ocdca + 2,3-dioctadecanoyl-sn-glycerol (rxn51217)
- Hexadecanol + Stearoylglycerone phosphate <=> H+ + ocdca + 1-O-hexadecylglycerone 3-phosphate (rxn51233)
- H2O + 1-18:0-2-18:1-phosphatidylcholine => H+ + ocdca + 2-(9Z-octadecenoyl)-sn-glycero-3-phosphocholine (rxn51256)
- H2O + 1-18:0-lysoPC => H+ + Glycerophosphocholine + ocdca (rxn51271)
- H2O + 1-hexadecanoyl-2-(9Z)-octadecenoyl-3-octadecanoyl-sn-glycerol => H+ + ocdca + 1-Hexadecanoyl-2-(9Z-octadecenoyl)-sn-glycerol (rxn51320)
- H2O + N-octadecanoylsphing-4-enine <=> Sphingoid + ocdca (rxn51358)
- H2O + N-(octadecanoyl)-sphinganine <=> Sphinganine + ocdca (rxn52003)
- H2O + N-octadecanoyl-4-hydroxysphinganine <=> ocdca + Phytosphingosine (rxn52004)
- H2O + octadecanoate ester <=> Alcohol + H+ + ocdca (rxn52461)
- H2O + ethyl octadecanoate => H+ + Ethanol + ocdca (rxn52935)
- H2O + 1-octadecanoyl-sn-glycero-3-phosphoserine => H+ + ocdca + Glycerophosphoserine (rxn53094)
- H2O + 12-octadecanoyloxy-octadecanoate => H+ + ocdca + 12-hydroxyoctadecanoate (rxn53252)
- H2O + 13-octadecanoyloxy-octadecanoate => H+ + ocdca + 13-hydroxy-octadecanoate (rxn53253)
- H2O + 9-octadecanoyloxy-octadecanoate => H+ + ocdca + 9-hydroxy-octadecanoic acid (rxn53256)
- H2O + 1-hexadecanoyl-2-octadecanoyl-sn-glycero-3-phosphocholine => H+ + ocdca + 1-Palmitoylglycerophosphocholine (rxn54095)
- H2O + 1-octadecanoyl-2-hexadecanoyl-sn-glycero-3-phosphocholine => H+ + ocdca + 2-hexadecanoyl-sn-glycero-3-phosphocholine (rxn54098)
- H2O + 1-18:0-2-18:2-phosphatidylcholine => H+ + ocdca + 2-(9Z,12Z-octadecadienoyl)-sn-glycero-3-phosphocholine (rxn54133)
- H2O + Stearamide => NH3 + ocdca (rxn55383)
- H2O + N-(2-hydroxyethyl)octadecanamide <=> Aminoethanol + ocdca (rxn55402)
- H2O + N-octadecanoyl-L-phenylalanine <=> L-Phenylalanine + ocdca (rxn55610)
- H2O + 1-octadecanoyl-2-(5Z,8Z,11Z,14Z)-eicosatetraenoyl-sn-glycero-3-phospho-1D-myo-inositol 4,5-bisphosphate => H+ + ocdca + 2-arachidonoyl-sn-glycero-3-phospho-D-myo-inositol 4,5-bisphosphate (rxn59119)
- H2O + 1-octadecanoyl-2-(5Z,8Z,11Z,14Z-eicosatetraenoyl)-sn-glycero-3-phosphate => H+ + ocdca + 2-(5Z,8Z,11Z,14Z-eicosatetraenoyl)-sn-glycero-3-phosphate (rxn60006)
Consumed in:
- ATP + ocdca + 2-Acyl-sn-glycero-3-phosphoethanolamine (n-C18:0) <=> PPi + AMP + phosphatidylethanolamine dioctadecanoyl (rxn07951, EC 2.3.1.40)
- ATP + ocdca + 2-Acyl-sn-glycero-3-phosphoglycerol octadecanoyl <=> PPi + AMP + Phosphatidylglycerol dioctadecanoyl (rxn07965, EC 2.3.1.40)
- ATP + ocdca + ACP <=> PPi + AMP + H+ + Octadecanoyl-ACP (rxn08019, EC 6.2.1.20)
- ATP [inside] + CoA [inside] + H+ [inside] + ocdca [outside] <=> PPi [inside] + AMP [inside] + H+ [outside] + strcoa [inside] (rxn08454, EC 6.2.1.3)
- 6 NADPH + 9 H+ + 3 Malonyl-CoA + ocdca => 3 H2O + 6 NADP + 3 CoA + 3 CO2 + tetracosanoate (rxn09424)
- ATP + CoA + ocdca <=> PPi + AMP + strcoa (rxn09449, EC 6.2.1.3)
- 2 NADPH + 3 H+ + Malonyl-CoA + ocdca => H2O + 2 NADP + CoA + CO2 + Arachidic acid (rxn10647)
- TRHL + 2 ocdca + tri-methyl lignoceric acid <=> 3 H2O + tri-acyl trehalose (rxn10680)
- 2 NADPH + 3 H+ + D-methylmalonyl-CoA + ocdca <=> H2O + 2 NADP + CoA + CO2 + methyl arachidic acid (rxn10689)
- TRHL + ocdca + 4 tri-methyl lignoceric acid <=> 5 H2O + penta-acyl trehalose (rxn10736)
- Glycerol-3-phosphate + 0.024 Palmitate + 0.116 ocdca + 0.004 Myristic acid + 0.013 fa1 + 0.15 fa11 + 0.35 fa12 + 0.169 fa3 + 0.792 fa4 + 0.033 fa6 + 0.186 Fatty Acid (Anteiso-C19:0) + 0.063 Fatty Acid (C20:0) <=> 0.02 phosphatidate (Saureus) (rxn10872)
- ATP + 9 NAD + 9 CoA + 9 FAD + ocdca => 9 NADH + PPi + AMP + 9 Acetyl-CoA + 9 H+ + 9 FADH2 (rxn11308)
- 0.717 Palmitate + 0.149 Oleate + 0.06 ocdca + 0.022 Myristic acid + 0.052 cis-hexadec-7-enoate <=> generic fatty acid chain of triacylglycerol (rxn12344)
- ATP + CoA + H+ + ocdca <=> PPi + AMP + octadecanoyl-CoA (rxn12923)
- 5 H+ + TRHL + ocdca + 4 tri-methyl-lignoceric-acid-TB <=> 5 H2O + penta-acyl trehalose (rxn13517)
- 3 H+ + TRHL + 2 ocdca + tri-methyl-lignoceric-acid-TB <=> 3 H2O + tri-acyl trehalose (rxn13559)
- 8 H2O + ATP + 8 NAD + 9 CoA + ocdca + 8 Ubiquinone-8 => 8 NADH + PPi + AMP + 9 Acetyl-CoA + 8 H+ + 8 Ubiquinol-8 (rxn13699)
- H2O2 + H+ + ocdca => 2 H2O + CO2 + 1-heptadecene (rxn23498)
- Glycerol + ocdca <=> 3 H2O + Glyceroltristearate (rxn31593)
- NADH + O2 + H+ + ocdca <=> 2 H2O + NAD + octadecenoate (rxn33907, EC 1.14.99.-)
- ATP + CoA + ocdca <=> PPi + AMP + C (rxn33917, EC 6.2.1.3)
- ATP + ocdca + ACP <=> PPi + AMP + H+ + Stearoyl-[acyl-carrier protein] (rxn34745)
- O2 + ocdca + Reduced flavin <=> H2O + H+ + Flavin + 18-hydroxyoctadecanoate (rxn40915, EC 1.14.14.80)
- ATP + ocdca <=> ADP + stearoyl phosphate (rxn41171, EC 2.7.2.b)
- ATP + H+ + ocdca <=> PPi + (octadecanoyl)adenylate (rxn41918)
- H+ + ocdca + hn <=> CO2 + Heptadecane (rxn43333, EC 4.1.1.106)
- ATP + ocdca + ACP <=> PPi + AMP (rxn45209)
- O2 + 2 H+ + ocdca + 2 Fe(II)-[cytochrome b5] <=> H2O + (R)-2-Hydroxystearate + 2 Fe(III)-[cytochrome b5] (rxn51070)
- O2 + ocdca + reduced [NADPH--hemoprotein reductase] <=> H2O + H+ + 18-hydroxyoctadecanoate + oxidized [NADPH--hemoprotein reductase] (rxn52264)
- ATP [inside] + CoA [inside] + H+ [outside] + ocdca [outside] <=> PPi [inside] + AMP [inside] + H+ [inside] + strcoa [inside] (rxn53197)
- ATP + ocdca + holo-[(hydroxy)phthioceranic acid synthase] <=> PPi + AMP + octadecanoyl-[(hydroxy)phthioceranic acid synthase] (rxn54623)
- O2 + ocdca => (2R)-2-hydroperoxyoctadecanoate (rxn55549)